prostaglandin E1 + reduced [NADPH--hemoprotein reductase] + O2 = 20-hydroxy prostaglandin E1 + oxidized [NADPH--hemoprotein reductase] + H2O + H(+)
Rhea reaction RHEA:52520

Left side:
- prostaglandin E1 [prostaglandin E1(1−)]: CHEBI:57397; formula C20H33O5, charge -1; SMILES CCCCC[C@H](O)/C=C/[C@H]1[C@H](O)CC(=O)[C@@H]1CCCCCCC(=O)[O-]
- reduced [NADPH--hemoprotein reductase]: GENERIC:11964; reactive part FMNH2 (CHEBI:57618)
- O2 [dioxygen]: CHEBI:15379; formula O2, charge 0; SMILES O=O
Right side:
- 20-hydroxy prostaglandin E1 [20-hydroxyprostaglandin E1(1−)]: CHEBI:136661; formula C20H33O6, charge -1; SMILES O=C([O-])CCCCCC[C@H]1C(=O)C[C@@H](O)[C@@H]1/C=C/[C@@H](O)CCCCCO
- oxidized [NADPH--hemoprotein reductase]: GENERIC:11965; reactive part FMN (CHEBI:58210)
- H2O [water]: CHEBI:15377; formula H2O, charge 0; SMILES O
- H(+) [hydron]: CHEBI:15378; formula H, charge 1; SMILES [H+]
Reaction SMILES (left to right): CCCCC[C@H](O)/C=C/[C@H]1[C@H](O)CC(=O)[C@@H]1CCCCCCC(=O)[O-].CC1=C(C)C=C2C(=C1)NC1=C(NC(=O)NC1=O)N2C[C@H](O)[C@H](O)[C@H](O)COP(=O)([O-])[O-].O=O>>O=C([O-])CCCCCC[C@H]1C(=O)C[C@@H](O)[C@@H]1/C=C/[C@@H](O)CCCCCO.CC1=C(C)C=C2C(=C1)/N=C1/C(=O)[N-]C(=O)N=C1N2C[C@H](O)[C@H](O)[C@H](O)COP(=O)([O-])[O-].[H]O[H].[H+]
Status: approved, chemically balanced.

Enzymes curated in Swiss-Prot (1 proteins, 1 organisms):
- Rattus norvegicus (Rat): Cyp4f4, Cytochrome P450 4F4 (P51869; physiological direction left-to-right; experimental; PMID:9344476)

Literature: PMID:9344476
